CREM: innate immunity interactions
Curated in InnateDB. Organism: Homo sapiens.

- CREM interacts with TNF (transcriptional regulation; TNF dna). electrophoretic mobility supershift assay, thymus, PMID 9545284
- CREM physically interacts with Ifng (physical interaction; Ifng dna). electrophoretic mobility supershift assay, PMID 9545284
- CSF2 interacts with CREM (transcriptional regulation; CSF2 dna). electrophoretic mobility supershift assay, thymus, PMID 9545284
- FOS interacts with CREM (physical association; FOS dna). unspecified method, PMID 8835393; chromatin immunoprecipitation assays, peripheral blood mononuclear cell, PMID 18641343
- IFNG physically interacts with CREM (physical interaction; IFNG dna). electrophoretic mobility supershift assay, PMID 9545284
- IL2 interacts with CREM (physical association; IL2 dna). electrophoretic mobility supershift assay, T cell, blood, PMID 15841182; chromatin immunoprecipitation assay, T cell, peripheral blood mononuclear cell, PMID 20694009; chromatin immunoprecipitation assay, T cell, T-lymphocyte cell line, PMID 17056544
- IL2 interacts with CREM (transcriptional regulation; IL2 dna). electrophoretic mobility supershift assay, PMID 9545284
- IL4 interacts with CREM (physical association; IL4 dna). electrophoretic mobility supershift assay, thymus, PMID 9545284